Organism: Saccharomyces cerevisiae S288C
EC: 1.1.1.283; 1.1.1.265

## Function
Catalyzes the irreversible reduction of the cytotoxic compound methylglyoxal (MG) to (S)-lactaldehyde as an alternative to detoxification of MG by glyoxalase I GLO1. MG is synthesized via a bypath of glycolysis from dihydroxyacetone phosphate and is believed to play a role in cell cycle regulation and stress adaptation. Also catalyzes the reduction of isovaleraldehyde to isoamylalcohol. Acts as a suppressor of isoamylalcohol-induced filamentation by modulating the levels of isovaleraldehyde, the signal to which cells respond by filamentation. Also involved in ergosterol metabolism.

## Reactions catalysed
Lactaldehyde + NADP <=> Pyruvaldehyde + NADP + Hydrogen Ion

Enzyme or complex: NADPH-dependent methylglyoxal reductase (GRE2, UniProt Q12068)